Pathway: D-ribose degradation
Organism: Actinobacillus pleuropneumoniae serotype 3 (strain JL03)

Class: Carbohydrate metabolism

Sub-pathway: D-ribose 5-phosphate from beta-D-ribopyranose
Step 1 of 2: D-ribose pyranase, gene rbsD (APJL_1700), UniProt B0BS95, EC 5.4.99.62
  beta-D-ribopyranose = beta-D-ribofuranose [RHEA:25432]
  Location: Cytoplasm
  Function: Catalyzes the interconversion of beta-pyran and beta-furan forms of D-ribose.
  Evidence for the pathway: by sequence model
